microRNA: hsa-miR-548f-5p
Species: Homo sapiens
Database: miRTarBase
Content: experimentally tested microRNA to target interactions; genes are those of the organism named

Weak evidence from HITS-CLIP, PMID 19536157 (4):
CHERP MUC21 CD209 GRAMD2B

Weak evidence from HITS-CLIP, PMID 21572407 (4):
- NWD1 (NACHT and WD repeat domain containing 1)
- SLC30A7 (solute carrier family 30 member 7)
- WNK3 (WNK lysine deficient protein kinase 3)
- PPFIBP1 (PPFIB scaffold protein 1)

Weak evidence from HITS-CLIP, PMID 23313552 (11):
DCAF7, CRAMP1, CAMSAP1, AMMECR1L, GPR137C, CNEP1R1, UBXN7, SNX19, KIAA0513, CYB561, FKBP15

Weak evidence from HITS-CLIP, PMID 23706177 (3):
UBXN2A, DIP2A, MTHFD1

Weak evidence from HITS-CLIP, PMID 23824327 (23):
- AUTS8 (Autism, susceptibility to, 8)
- AVPR1A (arginine vasopressin receptor 1A)
- C19orf44 (chromosome 19 open reading frame 44)
- CCDC127 (coiled-coil domain containing 127)
- COL12A1 (collagen type XII alpha 1 chain)
- DNAJC21 (DnaJ heat shock protein family (Hsp40) member C21)
- EMP2 (epithelial membrane protein 2)
- ENAH (ENAH actin regulator)
- HRK (harakiri, BCL2 interacting protein)
- MLLT6 (MLLT6, PHD finger containing)
- NHLRC2 (NHL repeat containing 2)
- ODF4 (outer dense fiber of sperm tails 4)
- PEX26 (peroxisomal biogenesis factor 26)
- PTPN14 (protein tyrosine phosphatase non-receptor type 14)
- RAB23 (RAB23, member RAS oncogene family)
- RAB30 (RAB30, member RAS oncogene family)
- SPOP (speckle type BTB/POZ protein)
- TAOK3 (TAO kinase 3)
- TMTC1 (transmembrane O-mannosyltransferase targeting cadherins 1)
- VCF1 (VCP nuclear cofactor family member 1)
- ZBTB33 (zinc finger and BTB domain containing 33)
- ZNF429 (zinc finger protein 429)
- ZZZ3 (zinc finger ZZ-type containing 3)

Weak evidence from HITS-CLIP, PMID 27418678 (3):
- LAMP2 (lysosome associated membrane protein 2)
- LRTM1 (leucine rich repeat transmembrane protein 1)
- RPRD2 (regulation of nuclear pre-mRNA domain containing 2)

Weak evidence from PAR-CLIP, PMID 20371350 (20):
- ACVR2A (activin A receptor type 2A)
- CBX3 (chromobox 3)
- CCDC80 (coiled-coil domain containing 80)
- CEP43 (centrosomal protein 43)
- CLVS2 (clavesin 2)
- DESI1 (desumoylating isopeptidase 1)
- HCFC2 (host cell factor C2)
- KCNJ2 (potassium inwardly rectifying channel subfamily J member 2)
- MAPK8 (mitogen-activated protein kinase 8)
- NFYA (nuclear transcription factor Y subunit alpha)
- PLAGL2 (PLAG1 like zinc finger 2)
- PRNP (prion protein (Kanno blood group))
- RRAGD (Ras related GTP binding D)
- SNRPD3 (small nuclear ribonucleoprotein D3 polypeptide)
- TMEM41A (transmembrane protein 41A)
- TMPPE (transmembrane protein with metallophosphoesterase domain)
- ZDHHC18 (zDHHC palmitoyltransferase 18)
- ZMYND11 (zinc finger MYND-type containing 11)
- ZNF107 (zinc finger protein 107)
- ZNF680 (zinc finger protein 680)

Weak evidence from PAR-CLIP, PMID 21572407 (64):
- USP13 (ubiquitin specific peptidase 13)
- EVI5L (ecotropic viral integration site 5 like)
- RCAN2 (regulator of calcineurin 2)
- MFF (mitochondrial fission factor)
- ARHGAP12 (Rho GTPase activating protein 12)
- BMP3 (bone morphogenetic protein 3)
- GNPTAB (N-acetylglucosamine-1-phosphate transferase subunits alpha and beta)
- SAMD8 (sterile alpha motif domain containing 8)
- CALM1 (calmodulin 1)
- ELMOD2 (ELMO domain containing 2)
- ARL8A (ARF like GTPase 8A)
- NKAPD1 (NKAP domain containing 1)
- SLC6A8 (solute carrier family 6 member 8)
- ITGA2 (integrin subunit alpha 2)
- TNFRSF11A (TNF receptor superfamily member 11a)
- CHIC1 (cysteine rich hydrophobic domain 1)
- POGZ (pogo transposable element derived with ZNF domain)
- MARCKS (myristoylated alanine rich protein kinase C substrate)
- ZBTB18 (zinc finger and BTB domain containing 18)
- HNRNPF (heterogeneous nuclear ribonucleoprotein F)
- LCLAT1 (lysocardiolipin acyltransferase 1)
- CYP2U1 (cytochrome P450 family 2 subfamily U member 1)
- ETS2 (ETS proto-oncogene 2, transcription factor)
- MYBL1 (MYB proto-oncogene like 1)
- WBP4 (WW domain binding protein 4)
- ZNF678 (zinc finger protein 678)
- CEP55 (centrosomal protein 55)
- MBNL1 (muscleblind like splicing regulator 1)
- MCC (MCC regulator of Wnt signaling pathway)
- WASL (WASP like actin nucleation promoting factor)
- ENPP4 (ectonucleotide pyrophosphatase/phosphodiesterase 4)
- MYZAP (myocardial zonula adherens protein)
- PAICS (phosphoribosylaminoimidazole carboxylase and phosphoribosylaminoimidazolesuccinocarboxamide synthase)
- E2F8 (E2F transcription factor 8)
- ZXDA (zinc finger X-linked duplicated A)
- RORA (RAR related orphan receptor A)
- ARC (activity regulated cytoskeleton associated protein)
- AGO3 (argonaute RISC catalytic component 3)
- GATA6 (GATA binding protein 6)
- MBNL3 (muscleblind like splicing regulator 3)
- MKX (mohawk homeobox)
- GIGYF1 (GRB10 interacting GYF protein 1)
- FBXO8 (F-box protein 8)
- HBP1 (HMG-box transcription factor 1)
- STOX2 (storkhead box 2)
- CHEK2 (checkpoint kinase 2)
- TENT2 (terminal nucleotidyltransferase 2)
- CFL2 (cofilin 2)
- ZNF598 (zinc finger protein 598, E3 ubiquitin ligase)
- SFTPA1 (surfactant protein A1)
- INCENP (inner centromere protein)
- ZNF367 (zinc finger protein 367)
- PRKACB (protein kinase cAMP-activated catalytic subunit beta)
- MAVS (mitochondrial antiviral signaling protein)
- WDR26 (WD repeat domain 26)
- GDNF (glial cell derived neurotrophic factor)
- NDRG1 (N-myc downstream regulated 1)
- MLEC (malectin)
- TRIM33 (tripartite motif containing 33)
- ACBD5 (acyl-CoA binding domain containing 5)
- DBN1 (drebrin 1)
- ESYT1 (extended synaptotagmin 1)
- EDEM1 (ER degradation enhancing alpha-mannosidase like protein 1)
- ZNF772 (zinc finger protein 772)

Weak evidence from PAR-CLIP, PMID 22012620 (15):
- ADARB2 (adenosine deaminase RNA specific B2 (inactive))
- ADSS2 (adenylosuccinate synthase 2)
- ANKRD50 (ankyrin repeat domain 50)
- CCNL2 (cyclin L2)
- CDK19 (cyclin dependent kinase 19)
- FAM241A (family with sequence similarity 241 member A)
- GRAMD4 (GRAM domain containing 4)
- LINC00598 (long independently transcribed non-coding RNA 598)
- LINC02873 (long independently transcribed non-coding RNA 2873)
- MALT1 (MALT1 paracaspase)
- NUP58 (nucleoporin 58)
- RAB8B (RAB8B, member RAS oncogene family)
- RAVER2 (ribonucleoprotein, PTB binding 2)
- TEAD1 (TEA domain transcription factor 1)
- ZNF93 (zinc finger protein 93)

Weak evidence from PAR-CLIP, PMID 22100165 (8):
- OTUD7A (OTU deubiquitinase 7A)
- POLI (DNA polymerase iota)
- ZNF525 (zinc finger protein 525)
- FOXP1 (forkhead box P1)
- RCC2 (regulator of chromosome condensation 2)
- CRYBG3 (crystallin beta-gamma domain containing 3)
- ZNF701 (zinc finger protein 701)
- ADRB1 (adrenoceptor beta 1)

Weak evidence from PAR-CLIP, PMID 22291592 (1):
ARIH1

Weak evidence from PAR-CLIP, PMID 23446348 (37):
- AGFG1 (ArfGAP with FG repeats 1)
- CEP350 (centrosomal protein 350)
- CREBL2 (cAMP responsive element binding protein like 2)
- DEK (DEK proto-oncogene)
- ELOVL5 (ELOVL fatty acid elongase 5)
- ERCC4 (ERCC excision repair 4, endonuclease catalytic subunit)
- F8A2 (coagulation factor VIII associated 2)
- F8A3 (coagulation factor VIII associated 3)
- FYRD1 (FYRN and FYRC domains INO80 complex interactor 1)
- GRB10 (growth factor receptor bound protein 10)
- IMPA1 (inositol monophosphatase 1)
- ITM2C (integral membrane protein 2C)
- KPNA6 (karyopherin subunit alpha 6)
- LAPTM4B (lysosomal protein transmembrane 4 beta)
- LDLR (low density lipoprotein receptor)
- LNPEP (leucyl and cystinyl aminopeptidase)
- LRRC55 (leucine rich repeat containing 55)
- MCM7 (minichromosome maintenance complex component 7)
- MCRIP2 (MAPK regulated corepressor interacting protein 2)
- MED12L (mediator complex subunit 12L)
- MOB1B (MOB kinase activator 1B)
- MTHFD2 (methylenetetrahydrofolate dehydrogenase (NADP+ dependent) 2, methenyltetrahydrofolate cyclohydrolase)
- NIPA1 (NIPA magnesium transporter 1)
- PPTC7 (protein phosphatase targeting COQ7)
- PSMA2 (proteasome 20S subunit alpha 2)
- QKI (QKI, KH domain containing RNA binding)
- RAN (RAN, member RAS oncogene family)
- RNF11 (ring finger protein 11)
- RNF111 (ring finger protein 111)
- SF3B3 (splicing factor 3b subunit 3)
- SMAD4 (SMAD family member 4)
- SPART (spartin)
- UBE2D3 (ubiquitin conjugating enzyme E2 D3)
- UBN2 (ubinuclein 2)
- ZNF154 (zinc finger protein 154)
- ZNF691 (zinc finger protein 691)
- ZNRF2 (zinc and ring finger 2)

Weak evidence from PAR-CLIP, PMID 23592263 (47):
ANKEF1, ANKRD11, ARL5B, ARPP19, ATP6V1B2, BLCAP, BRWD3, BTF3L4, CCNA2, CCND2, CGAS, CNOT4, DDX39B, DICER1, DLG5, EIF4EBP2, ELL2, EOGT, EXT2, FZD6, GMFB, H3-3B, H3-5, KIF13A, LFNG,
LRRC45, MIGA2, MMGT1, MTMR6, NFIB, PATL1, PDRG1, PITPNA, PPP2R5E, SEC23A, SELENOT, SGK1, SLC48A1, SMG1, SOX4, STX16, STX6, TMBIM6, WDR45B, WNT7B, YY1, ZFYVE26

Weak evidence from PAR-CLIP, PMID 23708386 (1):
ROCK1

Weak evidence from PAR-CLIP, PMID 24398324 (10):
- CCNL1 (cyclin L1)
- G3BP2 (G3BP stress granule assembly factor 2)
- NBPF11 (NBPF member 11)
- PLEKHF2 (pleckstrin homology and FYVE domain containing 2)
- PPP1R15B (protein phosphatase 1 regulatory subunit 15B)
- PTBP2 (polypyrimidine tract binding protein 2)
- SEMA4C (semaphorin 4C)
- SKIL (SKI like proto-oncogene)
- TUBB2A (tubulin beta 2A class IIa)
- ZNF622 (zinc finger protein 622)

Weak evidence from PAR-CLIP, PMID 26701625 (7):
- TMEM68 (transmembrane protein 68)
- EREG (epiregulin)
- SECISBP2L (SECIS binding protein 2 like)
- FXR1 (FMR1 autosomal homolog 1)
- CALM3 (calmodulin 3)
- CNNM2 (cyclin and CBS domain divalent metal cation transport mediator 2)
- ZBTB7B (zinc finger and BTB domain containing 7B)

Weak evidence from PAR-CLIP, PMID 27292025 (4):
ATP6V0E1, EVC, SLC45A4, SP140L
